Molecular mechanisms of PUR-P for maintaining the skin barrier
Polysaccharide from Prinsepia utilis Royle maintains the skin barrier by mediating differentiation, lipid metabolism and tight junction of keratinocyte. Ying Tu, et al. Sci Rep. 2025;15(NA). PMC12216929, F8

Molecular mechanisms of PUR-P for maintaining the skin barrier. PUR-P upregulates differentiation- related (K1 and K10), proliferation- related (K16 and K17), sebum synthesis- related (CERS3, FAS, and HMGCS2), tight junction- related (ZO-1, Occludin, and Claudin-1), and cornified envelope-related (FLG, INV, and LOR) proteins in keratinocytes through activation of the PPARα pathway, thereby enhancing the skin barrier. It was obtained from Freepik (https://www.freepik.com/free-vector/anatomical-structure-human-skin-layers-with-cross-section-labelled-parts-realistic-infographics-vector-illustration_26762467.htm#fromView=search&page=1&position=1&uuid=dc21ff73-da36-48c9-aeee-3ddafbc95021&query=skin+structure). According to Freepik’s Terms of use, the way we use it does not re-quire permission file. For more information, please see https://www.freepik.com/legal/terms-of-use

Possible Homo sapiens genes, matched automatically to the figure's text: PPARA, HMGCS2, CERS3, FAS, FLG
